EC 3.4.13.21: dipeptidase E (BRENDA)

Häkansson, K.; Wang, A.H.J.; Miller, C.G. The structure of aspartyl dipeptidase reveals a unique fold with a Ser-His-Glu catalytic triad (2000), Proc. Natl. Acad. Sci. USA, 97, 14097-14102.
Organisms: Salmonella enterica subsp. enterica serovar Typhimurium
Crystal structure: crystal structure at 1.2 A resolution

Lassy, R.A.L.; Miller, C.G. Peptidase E, a peptidase specific for N-terminal aspartic dipeptides, is a serine hydrolase (2000), J. Bacteriol., 182, 2536-2543.
Organisms: Salmonella enterica subsp. enterica serovar Typhimurium, Xenopus laevis
Protein: GenBank accession number P36936 [Salmonella enterica subsp. enterica serovar Typhimurium]; GenBank accession number AAC59869 [Xenopus laevis]
Substrates and products: L-Asp-4-nitroanilide + H2O -> L-Asp + 4-nitroaniline [Salmonella enterica subsp. enterica serovar Typhimurium, Xenopus laevis]; L-Asp-Gly-Gly + H2O -> ? [Salmonella enterica subsp. enterica serovar Typhimurium, Xenopus laevis]; L-Asp-L-His + H2O -> L-Asp + L-His [Salmonella enterica subsp. enterica serovar Typhimurium, Xenopus laevis]; L-Asp-L-Leu + H2O -> L-Asp + L-Leu [Salmonella enterica subsp. enterica serovar Typhimurium, Xenopus laevis]
Inhibitors (-): iodoacetate (inhibition of wild-type but not of S120C mutant) [Salmonella enterica subsp. enterica serovar Typhimurium]; N-ethylmaleimide (inhibition of wild-type but not of S120C mutant) [Salmonella enterica subsp. enterica serovar Typhimurium]; trans-epoxysuccinyl-L-leucylamido-(4-guanidino)butane (i.e. E-64, inhibition of wild-type but not of S120C mutant) [Salmonella enterica subsp. enterica serovar Typhimurium]
Specific activity: 0.0014 µmol/min/mg (substrate L-Asp-4-nitroanilide) [Xenopus laevis]
Variants: K95A (active mutant) [Salmonella enterica subsp. enterica serovar Typhimurium]; R171A (inactive mutant) [Salmonella enterica subsp. enterica serovar Typhimurium]; R171E (inactive mutant) [Salmonella enterica subsp. enterica serovar Typhimurium]; R174E (inactive mutant) [Salmonella enterica subsp. enterica serovar Typhimurium]; S120C (not inhibited by iodoacetate, N-ethylmaleimide, trans-epoxysuccinyl-L-leucylamido-(4-guanidino)butane) [Salmonella enterica subsp. enterica serovar Typhimurium]

Carter, T.H.; Miller, C.G. Aspartate-specific peptidases in Salmonella typhimurium: mutants deficient in peptidase E (1984), J. Bacteriol., 159, 453-459.
Organisms: Salmonella enterica subsp. enterica serovar Typhimurium
Substrates and products: L-Asp-beta-Ala + H2O -> L-Asp + beta-Ala (28% of the activity with L-Asp-L-Leu); L-Asp-Gly + H2O -> L-Asp + Gly (75% of the activity with L-Asp-L-Leu); L-Asp-L-Ala + H2O -> L-Asp + L-Ala (153% of the activity with L-Asp-L-Leu); L-Asp-L-Asp + H2O -> L-Asp + L-Asp (49% of the activity with L-Asp-L-Leu); L-Asp-L-His + H2O -> L-Asp + L-His (200% of the activity with L-Asp-L-Leu); L-Asp-L-Leu + H2O -> L-Asp + L-Leu; L-Asp-L-Lys + H2O -> L-Asp + L-Lys (168% of the activity with L-Asp-L-Leu); L-Asp-L-Phe + H2O -> L-Asp + L-Phe (162% of the activity with L-Asp-L-Leu); L-Asp-L-Phe-methyl ester + H2O -> L-Asp + L-Phe-methyl ester (14% of the activity with L-Asp-L-Leu); L-Asp-L-Phe-NH2 + H2O -> L-Asp + L-Phe-NH2 (37% of the activity with L-Asp-L-Leu); L-Asp-L-Ser + H2O -> L-Asp + L-Ser (156% of the activity with L-Asp-L-Leu); L-Asp-L-Val + H2O -> L-Asp + L-Val (94% of the activity with L-Asp-L-Leu)
Specific activity: 2 µmol/min/mg
Molecular weight: 35000 Da (gel filtration, non-denaturing PAGE)

Conlin, C.A.; Hakensson, K.; Liljas, A.; Miller, C.G. Cloning and nucleotide sequence of the cyclic AMP receptor protein-regulated Salmonella typhimurium pepE gene and crystallization of its product, an alpha-aspartyl dipeptidase (1994), J. Bacteriol., 176, 166-172.
Organisms: Salmonella enterica subsp. enterica serovar Typhimurium
Protein: GenBank accession number U01246
Substrates and products: L-Asp-4-nitroanilide + H2O -> L-Asp + 4-nitroaniline
Metals and ions: the enzyme does not contain zinc or any other metals
Inhibitors (-): beta-Alanine; L-Asp; not inhibited by EDTA, dipicolinic acid, DL-2-amino-2-methylpropanoate
KM: 4.3 mM for L-Asp-4-nitroanilide
kcat: 39 s-1 for L-Asp-4-nitroanilide
Subunits: monomer (1 * 27000, SDS-PAGE)
Molecular weight: 24770 Da (calculation from sequence of cDNA); 27000 Da (SDS-PAGE)
pH optimum: 7-7.5
pH range: 6.5-8

Ang, H.H.; Chan, K.L.; Mak, J.W. Electrophoretic variations of peptidase E (PEPE) in characterizing clones and isolates of Plasmodium falciparum from different geographical areas (1997), Folia Parasitol., 44, 128-130.
Organisms: Plasmodium falciparum

Kong, X.; Liu, Y.; Gou, X.; Zhu, S.; Zhang, H.; Wang, X.; Zhang, J. Directed evolution of alpha-aspartyl dipeptidase from Salmonella typhimurium (2001), Biochem. Biophys. Res. Commun., 289, 137-142.
Organisms: Salmonella enterica subsp. enterica serovar Typhimurium
Substrates and products: L-Asp-4-nitroanilide + H2O -> L-Asp + 4-nitroaniline
KM: 2.26 mM for L-Asp-4-nitroanilide (mutant N89H/Q153E/L205R); 3.98 mM for L-Asp-4-nitroanilide (wild-type)
kcat: 0.22 s-1 for L-Asp-4-nitroanilide (wild-type); 5.83 s-1 for L-Asp-4-nitroanilide (mutant N89H/Q153E/L205R)
Variants: N89H/Q153E/L205R (47fold increase in enzyme activity, increased stability)
pH optimum: 7 (mutant N89H/Q153E/L205R); 7.2 (wild-type)
Thermal stability: 60 °C (30 min, 25% residual activity for wild-type, 80% residual activity for mutant N89H/Q153E/L205R)

Kira, I.; Asano, Y.; Yokozeki, K. Screening, purification, and identification of the enzyme producing N-(L-alpha-L-aspartyl)-L-phenylalanine methyl ester from l-isoasparagine and L-phenylalanine methyl ester (2009), J. Biosci. Bioeng., 108, 190-193.
Organisms: Cedecea lapagei, Cedecea lapagei TPU 5750, Escherichia coli, Escherichia coli TPU 6303, Hafnia alvei, Hafnia alvei TPU 6440, Klebsiella aerogenes, Klebsiella aerogenes TPU 6151, Morganella morganii, Morganella morganii TPU 6501, Rahnella aquatilis, Rahnella aquatilis TPU 5901, Raoultella planticola, Raoultella planticola TPU 6501, Serratia marcescens, Serratia marcescens TPU 7303, Yersinia aldovae, Yersinia aldovae TPU 7650
Substrates and products: L-isoasparagine + L-phenylalanine methyl ester -> N-(L-alpha-L-aspartyl)-L-phenylalanine methyl ester + ? (assay at 30°C, pH 10.0) [Escherichia coli, Klebsiella aerogenes, Serratia marcescens, Morganella morganii, Raoultella planticola, Hafnia alvei, Rahnella aquatilis, Yersinia aldovae, Cedecea lapagei, Klebsiella aerogenes TPU 6151, Yersinia aldovae TPU 7650, Rahnella aquatilis TPU 5901, Cedecea lapagei TPU 5750, Escherichia coli TPU 6303, Morganella morganii TPU 6501, Serratia marcescens TPU 7303, Hafnia alvei TPU 6440, Raoultella planticola TPU 6501]
Specific activity: 3.39 µmol/min/mg (purified enzyme) [Escherichia coli]
Molecular weight: 25000 Da (SDS-PAGE) [Escherichia coli]
pH optimum: 10 (assay at) [Escherichia coli, Klebsiella aerogenes, Serratia marcescens, Morganella morganii, Raoultella planticola, Hafnia alvei, Rahnella aquatilis, Yersinia aldovae, Cedecea lapagei]
Temperature optimum: 30 °C (assay at) [Escherichia coli, Klebsiella aerogenes, Serratia marcescens, Morganella morganii, Raoultella planticola, Hafnia alvei, Rahnella aquatilis, Yersinia aldovae, Cedecea lapagei]
Purification: yield of 1.2% after 5-20% gradient acrylamide slab gel [Escherichia coli]
Names used: dipeptidase E [Escherichia coli, Klebsiella aerogenes, Serratia marcescens, Morganella morganii, Raoultella planticola, Hafnia alvei, Rahnella aquatilis, Yersinia aldovae, Cedecea lapagei]

Yadav, P.; Goyal, V.D.; Gaur, N.K.; Kumar, A.; Gokhale, S.M.; Makde, R.D. Structure of Asp-bound peptidase E from Salmonella enterica Active site at dimer interface illuminates Asp recognition (2018), FEBS Lett., 592, 3346-3354.
Organisms: Salmonella enterica subsp. enterica serovar Typhimurium
Protein: pepE (P36936)
Crystal structure: aspartate-bound structure at 1.83 A resolution. The enzyme forms a dimer, and the active site is located at the dimer interface. The stringent aspartate specificity of the enzyme is due to electrostatics and molecular complementarity in the active site
Names used: PepE

Kuerman, M.; Wang, R.; Zhou, Y.; Tian, X.; Cui, Q.; Yi, H.; Gong, P.; Zhang, Z.; Lin, K.; Liu, T.; Zhang, L. Metagenomic insights into bacterial communities and functional genes associated with texture characteristics of Kazakh artisanal fermented milk Ayran in Xinjiang, China (2023), Food Res. Int., 164, 112414.
Organisms: Lactococcus lactis
Application: food industry (pepE in Lactococcus lactis has a significant effect on the hardness of fermented milk)
Names used: PepE